MAPK signaling pathway
Gallus gallus pathway, WikiPathways WP769
This pathway was inferred from Homo sapiens pathway WP382 (r95114)] with a 82.0% conversion rate.
Classified as: mitogen activated protein kinase signaling pathway

The mitogen-activated protein kinase (MAPK) cascade is a highly conserved module that is involved in various cellular functions, including cell proliferation, differentiation and migration. Mammals express at least four distinctly regulated groups of MAPKs, extracellular signal-related kinases (ERK)-1/2, Jun amino-terminal kinases (JNK1/2/3), p38 proteins (p38alpha/beta/gamma/delta) and ERK5, that are activated by specific MAPKKs: MEK1/2 for ERK1/2, MKK3/6 for the p38, MKK4/7 (JNKK1/2) for the JNKs, and MEK5 for ERK5. Each MAPKK, however, can be activated by more than one MAPKKK, increasing the complexity and diversity of MAPK signalling. Presumably each MAPKKK confers responsiveness to distinct stimuli. For example, activation of ERK1/2 by growth factors depends on the MAPKKK c-Raf, but other MAPKKKs may activate ERK1/2 in response to pro-inflammatory stimuli.

Source: KEGG

Interactions:
- Heteromeric G-protein leads to IP3 (dashed line)
- IP3 leads to [Phosphatidylinositol signaling system] (dashed line)
- IP3 leads to Ca²⁺
- Ca²⁺ leads to (RASGRP4, RASGRP1, RASGRF2, RASGRP2, RASGRP3, RASGRF1)
- Ca²⁺ leads to (PPP3CB, PPP3CC, PPP3R2, PPP3CA, PPP3R1) (dashed line)
- (RASGRP4, RASGRP1, RASGRF2, RASGRP2, RASGRP3, RASGRF1) leads to (RRAS {P}, HRAS {P}, RRAS2 {P}, MRAS {P}, NRAS {P}, KRAS {P})
- (RRAS {P}, HRAS {P}, RRAS2 {P}, MRAS {P}, NRAS {P}, KRAS {P}) leads to MOS:BRAF:RAF1 {P} complex
- MOS:BRAF:RAF1 {P} complex leads to (MAP2K1 {P at Ser222, P at Ser218}, MAP2K2 {P at Ser226, P at Ser222})
- (MAP2K1 {P at Ser222, P at Ser218}, MAP2K2 {P at Ser226, P at Ser222}) leads to (MAPK1 {P at Thr185, P at Tyr187}, MAPK3 {P at Thr202, P at Tyr204})
- (MAPK1 {P at Thr185, P at Tyr187}, MAPK3 {P at Thr202, P at Tyr204}) leads to MAPT {P}
- (MAPK1 {P at Thr185, P at Tyr187}, MAPK3 {P at Thr202, P at Tyr204}) leads to (PLA2G4D {P}, PLA2G4C {P}, PLA2G4A {P}, PLA2G4F {P}, PLA2G4B {P}, PLA2G4E {P})
- (MAPK1 {P at Thr185, P at Tyr187}, MAPK3 {P at Thr202, P at Tyr204}) leads to (RPS6KA3 {P}, MKNK1 {P}, MKNK2 {P})
- (MAPK1 {P at Thr185, P at Tyr187}, MAPK3 {P at Thr202, P at Tyr204}) leads to ELK4 {P}
- ELK4 {P} -- SRF
- SRF -> FOS (transcription/translation)
- FOS -> Proliferation, differentiation (transcription/translation)
- (PPP3CB, PPP3CC, PPP3R2, PPP3CA, PPP3R1) leads to NFATC1 {P}
- cAMP leads to PRKACA:PRKACB:PRKACG complex
- cAMP leads to RAPGEF2
- RAPGEF2 leads to (RRAS {P}, HRAS {P}, RRAS2 {P}, MRAS {P}, NRAS {P}, KRAS {P})
- Ca²⁺ leads to Ca²⁺ (catalysed by Calcium channels)
- DAG leads to (PRKCD, PRKCG, PRKCA)
- (PRKCD, PRKCG, PRKCA) leads to MOS:BRAF:RAF1 {P} complex
- (PRKCD, PRKCG, PRKCA) leads to (RRAS {P}, HRAS {P}, RRAS2 {P}, MRAS {P}, NRAS {P}, KRAS {P})
- PRKACA leads to (RAP1A {P}, RAP1B {P at Ser179})
- (RAP1A {P}, RAP1B {P at Ser179}) leads to BRAF
- BDNF binds (NTRK1, NTRK2)
- (NTRK1, NTRK2) -- GRB2
- GRB2 leads to (RRAS {P}, HRAS {P}, RRAS2 {P}, MRAS {P}, NRAS {P}, KRAS {P}) (catalysed by (SOS2, SOS1))
- MKNK1 {P} leads to ATF4 {P}
- EGF binds EGFR
- EGFR -- GRB2
- ELK1 {P at Ser389, P at Ser383, P at Ser324} -- SRF
- Fibroblast growth factors binds (FGFR1, FGFR2, FGFR3, FGFR4)
- (FGFR1, FGFR2, FGFR3, FGFR4) -- GRB2
- PTP (PTPN7, PTPRR, PTPN5, DUSP3) inhibits JNK (MAPK9 {P}, MAPK10 {P}, MAPK8 {P})
- PTP (PTPN7, PTPRR, PTPN5, DUSP3) inhibits p38 (MAPK14 {P}, MAPK12 {P}, MAPK13 {P}, MAPK11 {P})
- JNK (MAPK9 {P}, MAPK10 {P}, MAPK8 {P}) inhibits NFATC1 {P}
- JNK (MAPK9 {P}, MAPK10 {P}, MAPK8 {P}) leads to JUN {P at Ser73, P at Ser63}:JUND {P} complex
- JNK (MAPK9 {P}, MAPK10 {P}, MAPK8 {P}) leads to (ATF2 {P}, ELK1 {P}, TP53 {P})
- JUN {P at Ser73, P at Ser63}:JUND {P} complex -> Proliferation, differentiation, inflammation ([Apoptosis]) (transcription/translation)
- p38 (MAPK14 {P}, MAPK12 {P}, MAPK13 {P}, MAPK11 {P}) leads to (ATF2 {P}, ELK1 {P}, TP53 {P})
- p38 (MAPK14 {P}, MAPK12 {P}, MAPK13 {P}, MAPK11 {P}) leads to (MEF2C {P}, MAX {P}, ELK4 {P}, DDIT3 {P})
- p38 (MAPK14 {P}, MAPK12 {P}, MAPK13 {P}, MAPK11 {P}) leads to RPS6KA5 {P}
- (MEF2C {P}, MAX {P}, ELK4 {P}, DDIT3 {P}) -> Proliferation, differentiation, inflammation ([Apoptosis]) (transcription/translation)
- PTPRR inhibits (MAPK1 {P at Thr185, P at Tyr187}, MAPK3 {P at Thr202, P at Tyr204})
- (NF1, RASA1) inhibits (RRAS {P}, HRAS {P}, RRAS2 {P}, MRAS {P}, NRAS {P}, KRAS {P})
- (PDGFB, PDGF-A) binds PDGFRB
- PDGFRB -- GRB2
- MKP (DUSP1, DUSP10, DUSP4, DUSP8, DUSP7, DUSP9, DUSP2, DUSP16, DUSP6) inhibits (MAPK1 {P at Thr185, P at Tyr187}, MAPK3 {P at Thr202, P at Tyr204})
- MKP (DUSP1, DUSP10, DUSP4, DUSP8, DUSP7, DUSP9, DUSP2, DUSP16, DUSP6) inhibits MAPK13 {P}
- (GNA12, GNG12) leads to RASA2
- RASA2 inhibits (RRAS {P}, HRAS {P}, RRAS2 {P}, MRAS {P}, NRAS {P}, KRAS {P})
- MAP3K8 leads to (MAP2K1 {P at Ser222, P at Ser218}, MAP2K2 {P at Ser226, P at Ser222})
- LRRK2 stimulates MAP2K4 {P} (PMID 22539006)
- MAP2K4 {P} leads to JNK (MAPK9 {P}, MAPK10 {P}, MAPK8 {P})
- MAP4K3 leads to MAP3K1 {P}
- MAP3K1 {P} leads to MAP2K4 {P}
- MAP4K4 leads to MAP3K1 {P}
- MAP4K1 leads to MAP3K11 {P}
- MAP3K11 {P} leads to MAP2K7 {P}
- MAP2K7 {P} leads to JNK (MAPK9 {P}, MAPK10 {P}, MAPK8 {P})
- (RAC2, cRac1A, CDC42, cRac1B) leads to MAP3K1 {P}
- (RAC2, cRac1A, CDC42, cRac1B) leads to (PAK2, PAK1)
- PAK1 leads to MAP3K2 {P}
- (HSPA8, HSPA6, HSPA1A, HSPA1B, HSPA1L, HSPA2) inhibits JNK (MAPK9 {P}, MAPK10 {P}, MAPK8 {P})
- TP53 {P} leads to [p53 signaling pathway]
- (AKT3, AKT2, AKT1) inhibits MAP2K4 {P}
- (AKT3, AKT2, AKT1) inhibits MAP3K5 {P}
- MAP3K5 {P} leads to (MAP2K3 {P}, MAP2K6 {P})
- (MAP2K3 {P}, MAP2K6 {P}) leads to MAPK12 {P}
- PPM1A inhibits MAP2K7 {P}
- PPM1A inhibits (MAP2K3 {P}, MAP2K6 {P})
- TNF binds TNFRSF1A
- (IL1A, il-1beta) binds IL1R2
- (IL1R1, IL1R2) leads to CASP3
- (IL1R1, IL1R2) leads to TRAF2
- (IL1R1, IL1R2) leads to TAB1 (dashed line)
- (IL1R1, IL1R2) leads to TRAF6 (dashed line)
- CASP3 leads to MAP3K1 {P}
- CASP3 leads to (PAK2, PAK1)
- CASP3 leads to (STK4, STK3)
- TRAF2 leads to MAP3K1 {P}
- TRAF2 leads to MAP4K2
- TRAF2 leads to MAP3K5 {P}
- TAB1 leads to MAP3K7 {P}
- MAP3K7 {P} leads to (IKBKG, IKBKB {P at Ser181, P at Ser177}, MAP3K14, CHUK {P at Thr23})
- MAP3K7 {P} leads to NLK {P}
- (IKBKG, IKBKB {P at Ser181, P at Ser177}, MAP3K14, CHUK {P at Thr23}) leads to (NFKB1, NFKB2, RELA, RELB) (dashed line)
- (NFKB1, NFKB2, RELA, RELB) leads to Proliferation, inflammation, anti-apoptosis (dashed line)
- NLK {P} leads to [Wnt signaling pathway] (dashed line)
- TRAF6 -- TAB2
- TRAF6 -- ECSIT
- TAB2 leads to MAP3K7 {P}
- TNFSF6 binds FAS
- FAS leads to DAXX
- DAXX leads to MAP3K5 {P}
- (PPP5C, PPP5D1) inhibits MAP3K5 {P}
- (TGFB1, TGFB2, TGFB3) binds (ChALK5, TGFBR2)
- (ChALK5, TGFBR2) leads to DAXX
- LPS binds CD14
- CD14 leads to TAB1 (dashed line)
- PPM1B inhibits MAP3K7 {P}
- (MAPKAPK2 {P}, CDC25B {P}, MAPKAPK5 {P}, RPS6KA5 {P}, RPS6KA4 {P}, MAPKAPK3 {P}) leads to HSPB1 {P}
- (MAPKAPK2 {P}, CDC25B {P}, MAPKAPK5 {P}, RPS6KA5 {P}, RPS6KA4 {P}, MAPKAPK3 {P}) leads to ATF4 {P}
- DNA damage leads to GADD45A (dashed line)
- GADD45A leads to MAP3K4 (PMID 17726008)
- Serum, EGF, reactive oxygen species. or Srk tyrokinase downstream leads to MAP2K5 (dashed line)
- MAP2K5 leads to MAPK7 {P}
- MAPK7 {P} leads to NR4A1 {P}
- NR4A1 {P} -> Proliferation, differentiation (transcription/translation)

Also drawn, without a connecting line: (CRK, CRKL); (ARRB2, ARRB1); STMN1 {P}; FGF8; FGF4; FGF20; FGF9; FGF1; FGF21; FGF10; FGF2; FGF22; FGF11; FGF3; FGF23; NGF; FGF12; FGF-18; FGF13; FGF5; FGF17; NTF3; FGF14; FGF6; Fgf16; NTF4; LAMTOR3; Fgf7; FGF19; MAPK8IP3; MAP3K13; MAP3K12; MAP3K20; MAP3K6

Genes and proteins (211): TRAF6, MEF2C, SRF, RPS6KA3, MAP2K3, ELK4, RAP1A, CRK, PDGFB, AKT3, ECSIT, MAP3K13, MAP3K7, MAPK9, GRB2, MKNK1, DUSP1, STMN1, EGFR, PPP3CB, PPP3CC, NFATC1, MAPT, RASGRP1, RAP1B, CD14, IKBKG, BDNF, DAXX, MAPK10, MOS, STK4, MAPK14, IKBKB, ARRB1, LRRK2, CASP3, FLNA, PRKACA, MAPKAPK2, TNFRSF1A, MAP3K14, HSPB1, MAP3K20, GNA12, TGFB1, MAP3K1, MAP3K2, MAX, DUSP10, RASGRF2, MAP4K4, PDGFRB, TAB1, MAP3K4, GADD45A, MAP2K5, IL1R1, RAC2, PRKCD, MAP2K1, cRac1A, PTPN7, IL1R2, TAB2, ChALK5, MAPK1, PTPRR, PTPN5, PLA2G4D, BRAF, NTRK1, ATF2, MAP2K4, FOS, MYC, SOS2, TGFB2, DUSP4, CACNG3, HSPA8, MAPK12, MAPK8IP1, PPM1A, il-1beta, TRAF2, MAPK13, TAOK1, MAP2K6, DUSP8, AKT2, MAPKAPK5, RASA2, DUSP7, FGFR1, TGFB3, PPP3CA, EGF, MAP3K6, MAP3K8, NGF, CRKL, MAPK3, MAPK8, NR4A1, PRKCA, ATF4, PDGF-A, NTRK2, TNFSF6, PPM1B, FGFR2, CDC42, FGFR3, LAMTOR3, FGFR4, JUN, SOS1, JUND, RRAS, HRAS, RPS6KA5, MAP3K12, TP53, RRAS2, NFKB1, GNG12, NF1, AKT1, RASGRP3, RASA1, RASGRF1, NTF3, RAPGEF2, PRKACB, STK3, DUSP3, MAP4K3, CHUK, TGFBR2, NFKB2, RELA, PPP3R1, NLK, DUSP16, FAS, MKNK2, PLA2G4A, NFATC3, MAP3K5, TAOK3, DUSP6, MAP2K2, MAPK11, MAPKAPK3, cRac1B, MAPK8IP2, MAPK8IP3, FLNB, FLNC, HSPA2, MRAS, NRAS, KRAS, RAF1, PLA2G4F, PLA2G4B, PLA2G4E, CACNG2, CACNG5, CACNG4, CACNA2D3, CACNG7, CACNA1A, CACNA1B, CACNA1C, CACNA1D, CACNA1E, CACNA1F, CACNA1S, CACNA2D1, CACNB1, CACNB2, CACNB4, CACNG1, CACNA1I, CACNA1H, CACNA1G, CACNA2D2, CACNA2D4, FGF4, FGF1, FGF2, FGF3, FGF5, FGF6, FGF7, FGF8, FGF9, FGF10, FGF12, FGF13, FGF14, FGF20, FGF22, FGF23, FGF-18, FGF16, FGF19, PAK2, PAK1

Metabolites: LPS (CHEBI:16412), IP3 (CHEBI:16595), Ca²⁺ (HMDB0000464), cAMP (HMDB0000058), DAG (CHEBI:18035)

Linked pathways: Wnt signaling pathway; Apoptosis; Cell cycle; p53 signaling pathway; Phosphatidylinositol signaling system
Diagram labels: Legend; Activating mutation; Fibroblast growth factors; Classical MAP kinase Pathway; Scaffold; JNK & p38 MAP kinase pathway; ERK5 pathway
References:
- Tanoue T et al. (2002) Docking interactions in the mitogen-activated protein kinase cascades. Pharmacol Ther. PMID 12191611
- Huang EJ et al. (2003) Trk receptors: roles in neuronal signal transduction. Annu Rev Biochem. PMID 12676795
- Cho H et al. (2003) Silica induces nuclear factor-kappaB activation through TAK1 and NIK in Rat2 cell line. Toxicol Lett. PMID 12849693
- Yang SH et al. (2003) Transcriptional regulation by the MAP kinase signaling cascades. Gene. PMID 14597384
- Harper SJ et al. (2001) Signalling for survival and death in neurones: the role of stress-activated kinases, JNK and p38. Cell Signal. PMID 11369511
- Zhu X et al. (2002) The role of mitogen-activated protein kinase pathways in Alzheimer's disease. Neurosignals. PMID 12566928
- Dent P et al. (2003) MAPK pathways in radiation responses. Oncogene. PMID 12947395
- Abell AN et al. (2007) MEKK4 stimulation of p38 and JNK activity is negatively regulated by GSK3beta. J Biol Chem. PMID 17726008
- Chen CY et al. (2012) (G2019S) LRRK2 activates MKK4-JNK pathway and causes degeneration of SN dopaminergic neurons in a transgenic mouse model of PD. Cell Death Differ. PMID 22539006
- Takeda K et al. (2002) Neuronal p38 MAPK signalling: an emerging regulator of cell fate and function in the nervous system. Genes Cells. PMID 12390245
- Chen Z et al. (2001) MAP kinases. Chem Rev. PMID 11749383